Relations of Homo sapiens RSL24D1 in Comparative Toxicogenomics Database, through Pathway Commons
Pathway Commons computed the links between genes from records about chemicals. Many just mean that two genes share a chemical or a treatment in the cited papers.

RSL24D1 has its expression controlled by INS [PMID 28628672].
RSL24D1 has its state changed by AQP7 [PMID 11972053, 32406909]; AQP9 [PMID 11972053, 19341753, 32406909]; AS3MT [PMID 28537708, 32406909]; CTSL [PMID 23968587, 32406909]; GSTO1 [PMID 16930657, 32406909]; PNP [PMID 12928150, 19248796, 32406909]; SLCO1B1 [PMID 16479312, 32406909].
RSL24D1 is affected by 3-isobutyl-1-methyl-7H-xanthine [PMID 28628672]; 4,4'-sulfonyldiphenol [PMID 28628672]; Resveratrol [PMID 23557933]; Silver [PMID 26014281]; acrylamide [PMID 28959563, 32763439]; aflatoxin B1 [PMID 27153756]; all-trans-retinoic acid [PMID 21934132, 33167477]; aristolochic acid A [PMID 33212167]; arsenite(3-) [PMID 32406909]; benzo[a]pyrene diol epoxide I [PMID 20018196]; bis(2-ethylhexyl) phthalate [PMID 31163220]; bisphenol A [PMID 21786754, 25181051, 30903817]; chloropicrin [PMID 26352163]; copper(II) sulfate [PMID 19549813]; cyclosporin A [PMID 20106945, 25562108]; deguelin [PMID 33512557]; dexamethasone [PMID 28628672]; dicrotophos [PMID 28302478]; fenpyroximate [PMID 33512557]; gemcitabine [PMID 17039268]; indometacin [PMID 28628672]; paracetamol [PMID 22230336]; perfluorononanoic acid [PMID 32588087]; pyrimidifen [PMID 33512557]; sunitinib [PMID 31533062].
RSL24D1 is affected by thifluzamide [PMID 33512557]; torcetrapib [PMID 23228038]; tunicamycin [PMID 29453283]; uranium atom [PMID 15672453]; valproic acid [PMID 23179753, 25979313, 27188386].
RSL24D1 is in a complex with G3BP1.